Caption: Models of transcriptional regulation during zinc deficiency. (A) Diagram of an intestinal cell flanked by the intestinal lumen (above) and the pseudocoelom (below). Two dietary zinc-conditions are illustrated: deficiency (left) and excess (right). Zinc (black circles) enters the intestinal cell, and an undefined sensing mechanism causes activation of LZA element containing promoters. ZIPT proteins (blue) might localize to the plasma membrane or lysosome related organelles (LRO, green), but the subcellular localization has not been established. During zinc excess, the HIZR-1 nuclear receptor causes activation of HZA element containing promoters and the CDF-2 protein (red) localizes to the LRO where it functions to store zinc, and the TTM-1B protein (red) localizes to the plasma membrane where it functions to excrete zinc. (B) Two models of LZA element mediated transcriptional regulation. In the upper model, a proposed LZA element binding protein (blue box) is a transcriptional activator that interacts with the LZA element in response to zinc deficiency; this triggers assembly of a transcriptional activation complex including MDT-15 (green box). ELT-2 (yellow box) constitutively binds GATA elements and is permissive for intestinal cell expression. Stimulation is shown by an arrow and thick transcription start site. In the lower model, the LZA-element binding protein is a transcriptional repressor that interacts with the LZA element during zinc-replete conditions. Repression is shown by a bar and thin transcription start site; zinc deficiency abrogates the binding interaction, allowing assembly of a transcriptional activation complex. These two models are not mutually exclusive, since the LZA element binding protein might be converted from a repressor in zinc-replete conditions to an activator in zinc-deficient conditions.
Paper: A pathway for low zinc homeostasis that is conserved in animals and acts in parallel to the pathway for high zinc homeostasis. Nicholas Dietrich, et al. Nucleic Acids Res. 2017 Nov 16;45(20):11658-11672. PMC5714235, F7
Pathway figure: Models of transcriptional regulation during zinc deficiency
